Category: Biopterin-dependent aromatic amino acid hydroxylase
Organism: Homo sapiens
Source: UniProt family, family

Members (4):
1. PAH, TH, TPH1, TPH2